Reaction: H2O + O-Phospho-L-homoserine <-> Phosphate + NH3 + 2-Oxobutyrate (SABIO-RK)

Arabidopsis thaliana: cystathionine gamma-synthase (EC 2.5.1.48), CGS1 (P55217). Source: Cystathionine gamma-synthase from Arabidopsis thaliana: purification and biochemical characterization of the recombinant enzyme overexpressed in Escherichia coli (PMID 9531508).
  - O-Phospho-L-homoserine + H2O => Phosphate + 2-Oxobutyrate + NH3; cofactor Pyridoxal phosphate